EC 6.2.1.32: anthranilate-CoA ligase (BRENDA)
Reaction: ATP + anthranilate + CoA = AMP + diphosphate + anthraniloyl-CoA
Class: Ligases > Forming carbon-sulfur bonds > Acid-thiol ligases
Synonyms: 2-aminobenzoate coenzyme A ligase, 2-aminobenzoate-CoA ligase, 2-aminobenzoate-coenzyme A ligase, anthranilate-coenzyme A ligase, PqsA, synthetase, anthraniloyl coenzyme A
BRENDA pathways: non-pathway related; tryptophan metabolism
KEGG pathways: Aminobenzoate degradation; Benzoate degradation; Biosynthesis of secondary metabolites; Microbial metabolism in diverse environments
MetaCyc pathways: 2-heptyl-3-hydroxy-4(1H)-quinolone biosynthesis; 4-hydroxy-2(1H)-quinolone biosynthesis; acridone alkaloid biosynthesis; anaerobic aromatic compound degradation (Thauera aromatica); anthranilate degradation II (aerobic); anthranilate degradation III (anaerobic); aurachin A, B, C and D biosynthesis; aurachin RE biosynthesis; benzoate biosynthesis I (CoA-dependent, beta-oxidative); benzoate degradation II (aerobic and anaerobic); salicortin biosynthesis; tetrahydroxyxanthone biosynthesis (from benzoate)

Protein:
- Pseudomonas sp., Pseudomonas sp. KB740, Aromatoleum evansii, Aromatoleum evansii KB740 [Altenschmidt 1991, Altenschmidt 1990, Schuhle 2001, Lochmeyer 1992]
- enzyme is coded on a small plasmid pKB740 and introduced into Escherichia coli strain JM83; Pseudomonas sp. [Altenschmidt 1990]
- pqsA (Q9I4X3); Pseudomonas aeruginosa, Pseudomonas aeruginosa ATCC 15692 / DSM 22644 / CIP 104116 / JCM 14847 / LMG 12228 / 1C / PRS 101 / PAO1 [Witzgall 2017, Lee 2019]
- pqsA (Q9I4X3) (gene pqsA); Pseudomonas aeruginosa [Coleman 2008]

Reaction and mechanism:
- ATP + anthranilate + CoA = AMP + diphosphate + anthraniloyl-CoA (reaction via anthraniloyl-AMP intermediate. The catalytic cycle of PqsA consists of two steps: in the first half-reaction of PqsA (adenylation), anthranilate is activated with ATP/Mg2+ to produce the intermediate anthraniloyl-AMP with the release of diphosphate. The aryl moiety is then transferred to the acceptor molecule CoA to form anthraniloyl-CoA in the second half-reaction (thioester formation). The two half-reactions are cooperatively catalyzed by a large N-terminal domain and a smaller C-terminal domain separated by a flexible linker, the latter undergoes large conformational rearrangements in the course of the catalytic cycle); Pseudomonas aeruginosa [Witzgall 2017]

Natural substrates and products:
- ATP + anthranilate + CoA -> AMP + diphosphate + anthraniloyl-CoA; Pseudomonas aeruginosa, Pseudomonas aeruginosa ATCC 15692 / DSM 22644 / CIP 104116 / JCM 14847 / LMG 12228 / 1C / PRS 101 / PAO1 [Witzgall 2017]
- ATP + anthranilate + CoA -> AMP + diphosphate + anthranilyl-CoA (enzyme of aerobic metabolism of 2-aminobenzoate); Pseudomonas sp., Pseudomonas sp. KB740, Aromatoleum evansii, Aromatoleum evansii KB740 [Altenschmidt 1990, Schuhle 2001]
- ATP + anthranilate + CoA -> AMP + diphosphate + anthranilyl-CoA (enzyme of anaerobic degradation of anthranilate); Pseudomonas sp., Pseudomonas sp. KB740, Pseudomonas sp. K172 [Lochmeyer 1992]
- ATP + anthranilate + CoA -> AMP + diphosphate + anthranilyl-CoA (isoenzyme E2 is induced anaerobically by 2-aminobenzoate and plays a role in anaerobic metabolism, E3 is induced aerobically by 2-aminobenzoate and is a key enzyme of aerobic metabolism); Pseudomonas sp. [Altenschmidt 1991]
- ATP + anthranilate + CoA -> AMP + diphosphate + anthranilyl-CoA (the Pseudomonas quinolone signal PQS is a 3-hydroxy-4-quinolone with a 2-alkyl substitution, which is synthesized by the condensation of anthranilic acid with a 3-keto-fatty acid, pathway for PQS biosynthesis, anthranilate is activated by PqsA to form anthraniloyl-CoA, and this is condensed with 2-oxo-decanoyl-ACP which is recruited from the fatty acid biosynthetic pathway, overview); Pseudomonas aeruginosa [Coleman 2008]

Substrates and products:
- 6-fluoroanthraniloyl-AMP (6FABA-AMP), an inhibitor of PQS biosynthesis, is a good substrate of enzyme PqsA, enzyme binding structure analysis of 6-fluoroanthraniloyl-AMP and anthraniloyl-AMP, overview. 6FABA-AMP binds to PqsANTD in a similar way to anthraniloyl-AMP, by establishing water-mediated hydrogen bonds between the 2-amino group and Q162; Pseudomonas aeruginosa, Pseudomonas aeruginosa ATCC 15692 / DSM 22644 / CIP 104116 / JCM 14847 / LMG 12228 / 1C / PRS 101 / PAO1 [Witzgall 2017]
- ATP + 2-fluorobenzoate + CoA -> AMP + 2-fluorobenzoyl-CoA + diphosphate (at the same reaction rate as 2-aminobenzoate); Pseudomonas sp. [Altenschmidt 1991]
- ATP + 2-methylbenzoate + CoA -> AMP + 2-methylbenzoyl-CoA + diphosphate (at less than 1/5 of the rate as 2-aminobenzoate); Pseudomonas sp. [Altenschmidt 1991]
- ATP + 3-fluorobenzoate + CoA -> AMP + 3-fluorobenzoyl-CoA + diphosphate (at half the reaction rate as 2-aminobenzoate); Pseudomonas sp. [Altenschmidt 1991]
- ATP + 4-fluorobenzoate + CoA -> AMP + 4-fluorobenzoyl-CoA + diphosphate (at the same reaction rate as 2-aminobenzoate); Pseudomonas sp. [Altenschmidt 1991]
- ATP + anthranilate + CoA -> AMP + diphosphate + anthranilyl-CoA; Pseudomonas aeruginosa [Coleman 2008]
- ATP + benzoate + CoA -> AMP + benzoyl-CoA + diphosphate (at the same reaction rate as 2-aminobenzoate); Pseudomonas sp. [Altenschmidt 1991]
- ATP + CoA + anthranilate -> AMP + diphosphate + anthranilyl-CoA (i.e. 2-aminobenzoate); Pseudomonas sp., Pseudomonas sp. KB740, Aromatoleum evansii, Aromatoleum evansii KB740, Pseudomonas sp. K172 [Altenschmidt 1991, Altenschmidt 1990, Schuhle 2001, Lochmeyer 1992]

Cofactors:
- ATP; Pseudomonas aeruginosa [Coleman 2008, Witzgall 2017]

Metals and ions:
- Mg2+; Pseudomonas aeruginosa [Coleman 2008]
- Mg2+ (required); Pseudomonas sp., Pseudomonas aeruginosa [Altenschmidt 1991, Witzgall 2017]
- Mn2+ (required, can replace Mg2+); Pseudomonas sp. [Altenschmidt 1991]

Inhibitors (-):
- effects of substrate analogues on in vitro anthranilate-CoA ligase activity and in vivo PQS production in Pseudomonas aeruginosa, overview; Pseudomonas aeruginosa [Coleman 2008]
- 2-amino-3-chlorobenzoate; Pseudomonas aeruginosa [Coleman 2008]
- 3-fluoro-O-anisidine; Pseudomonas aeruginosa [Coleman 2008]
- 5,5'-dithiobis(2-nitrobenzoate) (E2, no effect on isoenzyme E3); Pseudomonas sp. [Altenschmidt 1991]
- 5-nitroanthranilonitrile; Pseudomonas aeruginosa [Coleman 2008]
- anthranilonitrile; Pseudomonas aeruginosa [Coleman 2008]
- Cu2+; Pseudomonas sp. [Altenschmidt 1991]
- methylanthranilate (i.e. 2-aminobenzoate methyl ester); Pseudomonas aeruginosa [Coleman 2008]
- n-octylglucoside; Pseudomonas sp. [Altenschmidt 1991]
- PCMB (isoenzyme E3, no effect on E2); Pseudomonas sp. [Altenschmidt 1991]
- salicylate; Pseudomonas aeruginosa [Coleman 2008]
- SDS; Pseudomonas sp. [Altenschmidt 1991]
- Tween 100; Pseudomonas sp. [Altenschmidt 1991]
- Zn2+; Pseudomonas sp. [Altenschmidt 1991]

Ki:
- 0.0129 mM for 2-amino-3-chlorobenzoate (pH 8.0, 37°C); Pseudomonas aeruginosa [Coleman 2008]
- 0.0183 mM for salicylate (pH 8.0, 37°C); Pseudomonas aeruginosa [Coleman 2008]
- 0.037 mM for 5-nitroanthranilonitrile (pH 8.0, 37°C); Pseudomonas aeruginosa [Coleman 2008]
- 0.0897 mM for 3-fluoro-O-anisidine (pH 8.0, 37°C); Pseudomonas aeruginosa [Coleman 2008]
- 1.3 mM for anthranilonitrile (pH 8.0, 37°C); Pseudomonas aeruginosa [Coleman 2008]
- 5.8 mM for methylanthranilate (pH 8.0, 37°C); Pseudomonas aeruginosa [Coleman 2008]

KM:
- 0.013 mM for 2-Aminobenzoate (isoenzyme E2); Pseudomonas sp. [Altenschmidt 1991]
- 0.015 mM for 2-Aminobenzoate (isoenzyme E3); Pseudomonas sp. [Altenschmidt 1991]
- 0.02 mM for 2-Aminobenzoate (isoenzyme E2); Pseudomonas sp. [Lochmeyer 1992]
- 0.02 mM for CoA (isoenzyme E2); Pseudomonas sp. [Altenschmidt 1991]
- 0.026 mM for CoA (isoenzyme E3); Pseudomonas sp. [Altenschmidt 1991]
- 0.035 mM for benzoate (isoenzyme E2); Pseudomonas sp. [Altenschmidt 1991]
- 0.04 mM for ATP (isoenzyme E3); Pseudomonas sp. [Altenschmidt 1991]
- 0.05 mM for 2-Fluorobenzoate (isoenzyme E2); Pseudomonas sp. [Altenschmidt 1991]
- 0.07 mM for 2-Fluorobenzoate (isoenzyme E3); Pseudomonas sp. [Altenschmidt 1991]
- 0.075 mM for benzoate (isoenzyme E3); Pseudomonas sp. [Altenschmidt 1991]
- 0.083 mM for ATP (isoenzyme E2); Pseudomonas sp. [Altenschmidt 1991]

kcat:
- 21.7 s-1 for 2-Aminobenzoate (28°C, isoenzyme E3); Pseudomonas sp. [Altenschmidt 1991]
- 267 s-1 for 2-Aminobenzoate (28°C, isoenzyme E2); Pseudomonas sp. [Altenschmidt 1991]

Function:
- active site structure and structure comparisons, overview. In PqsANTD, the 2-amino group of the anthraniloyl moiety is hydrogen-bonded to a conserved water molecule, which is coordinated by the side chain of Q162 and the carbonyl oxygen atom of G307. Q162 is located directly adjacent to the P-loop; Pseudomonas aeruginosa [Witzgall 2017]
- evolution (PqsA belongs to the ANL superfamily of anthranilate-CoA ligases that recognize the amino group of anthranilate through a water-mediated hydrogen bond); Pseudomonas aeruginosa [Witzgall 2017]
- metabolism (the enzyme performs substrate activation in Pseudomonas aeruginosa quinolone signal (PQS) biosynthesis); Pseudomonas aeruginosa [Witzgall 2017]
- physiological function (the enzyme performs substrate activation in Pseudomonas aeruginosa quinolone signal (PQS) biosynthesis); Pseudomonas aeruginosa [Witzgall 2017]

Source tissue:
- culture condition:2-aminobenzoate-grown cell (aerob); Pseudomonas sp., Aromatoleum evansii [Altenschmidt 1990, Schuhle 2001]
- culture condition:2-aminobenzoate-grown cell (anaerob and nitrate); Pseudomonas sp. [Altenschmidt 1991, Lochmeyer 1992]

Subunits:
- The two half-reactions are cooperatively catalyzed by a large N-terminal domain and a smaller C-terminal domain separated by a flexible linker, the latter undergoes large conformational rearrangements in the course of the catalytic cycle. In PqsA, the adenine ring of the complexed adenylate moiety is sandwiched between the main-chain atoms of G279, S280, and P281 from a loop between beta12 and alpha12 on one side and the side chain of I301 on the opposite side, structure analysis, overview; Pseudomonas aeruginosa [Witzgall 2017]
- monomer (1 * 60000, isoenzyme E2, 1 * 65000, isoenzyme E3, SDS-PAGE); Pseudomonas sp. [Altenschmidt 1991]

Molecular weight:
- 60000 Da (isoenzyme E2, gel filtration); Pseudomonas sp. [Altenschmidt 1991]
- 65000 Da (isoenzyme E3, gel filtration); Pseudomonas sp. [Altenschmidt 1991]

pH optimum:
- 8.5; Pseudomonas aeruginosa [Coleman 2008]
- 8.6 (isoenzyme E3); Pseudomonas sp. [Altenschmidt 1991]

pH range:
- 7-9; Pseudomonas aeruginosa [Coleman 2008]

Temperature optimum:
- 28 °C (assay at); Pseudomonas sp. [Altenschmidt 1991]
- 37 °C (assay at); Pseudomonas aeruginosa [Coleman 2008]

Storage:
- 4°C, 0.05 mg/ml protein concentration, Tris-HCl buffer, pH 7.8, 50% loss of activity after 4 days; Pseudomonas sp. [Altenschmidt 1991]
- frozen in liquid nitrogen for 3 months without remarkable loss of activity; Pseudomonas sp. [Altenschmidt 1991]

Oxidation stability:
- purified enzymes not sensitive to oxygen; Pseudomonas sp. [Altenschmidt 1991]

Crystal structure:
- purified isolated N-terminal domain of anthranilate-CoA ligase PqsA in complex with anthraniloyl- and 6-fluoroanthraniloyl-AMP, sitting drop vapor diffusion technique, mixing of 200 nl of protein solution with 200 nl of reservoir solution containing 0.1 M Na3 citrate, pH 5.8-6.3, 22-28% w/v PEG 3350, and 0.2-0.5 M NH4OAc. Crystals can only be obtained in the presence of substrates, leading to complexes with anthraniloyl-AMP or 6-fluoroanthraniloyl-AMP, 20°C, X-ray diffraction structure determination and analysis at 1.43-1.90 A resolution, molecular replacement using the structure of the benzoate-CoA ligase from Bacillus xenoverans LB400, PDB ID 2V7B, as a search model, modeling; Pseudomonas aeruginosa [Witzgall 2017]

Cloning:
- gene pqsA is part of the pqsABCDE operon, sequence comparisons, expression of the His-tagged enzyme in Escherichia coli; Pseudomonas aeruginosa [Coleman 2008]

Purification:
- recombinant His-tagged PqsA 58fold from Escherichia coli by ammonium sulfate fractionation, metal affinity and hydrophobic interaction chromatography, and anion exchange chromatography; Pseudomonas aeruginosa [Coleman 2008]
- strain KB740, 2 forms, E2: MW 60000, induced anaerobically by 2-aminobenzoate and E3: MW 65000, induced aerobically by 2-aminobenzoate; Pseudomonas sp. [Altenschmidt 1991]

Application:
- drug development (the enzyme might be an attractive target for anti-infective agents); Pseudomonas aeruginosa [Witzgall 2017]
- synthesis (three anthranilate derivatives, N-methylanthranilate, methyl anthranilate, and methyl N-methylanthranilate are synthesized using metabolically engineered stains of Escherichia coli. NMT encoding N-methyltransferase from Ruta graveolens, AMAT encoding anthraniloyl-coenzyme A (CoA):methanol acyltransferase from Vitis labrusca, and pqsA encoding anthranilate coenzyme A ligase from Pseudomonas aeruginosa are cloned and Eschetrichia coli strains harboring these genes were used to synthesize the three desired compounds. Escherichia coli mutants (metJ, trpD, tyrR mutants), which provide more anthranilate and/or S-adenosyl methionine, are used to increase the production of the synthesized compounds. 0.1853 mM N-methylanthranilate and 0.0952 mM methyl N-methylanthranilate are synthesized); Pseudomonas aeruginosa [Lee 2019]

Names used:
- anthranilate-CoA ligase; Pseudomonas aeruginosa [Witzgall 2017]
- anthranilate-coenzyme A ligase; Pseudomonas aeruginosa [Coleman 2008]
- PqsA; Pseudomonas aeruginosa [Coleman 2008, Witzgall 2017, Lee 2019]

References:
[Altenschmidt 1991] Altenschmidt, U.; Oswald, B.; Fuchs, G. Purification and characterization of benzoate-coenzyme A ligase and 2-aminobenzoate-coenzyme A ligase from a denitrifying Pseudomonas sp. (1991), J. Bacteriol., 173, 5494-5501.
[Altenschmidt 1990] Altenschmidt, U.; Eckerskorn, C.; Fuchs, G. Evidence that enzymes of a novel aerobic 2-amino-benzoate metabolism in denitrifying Pseudomonas are coded on a small plasmid (1990), Eur. J. Biochem., 194, 647-653.
[Schuhle 2001] Schuhle, K.; Jahn, M.; Ghisla, S.; Fuchs, G. Two similar gene clusters coding for enzymes of a new type of aerobic 2-aminobenzoate (anthranilate) metabolism in the bacterium Azoarcus evansii (2001), J. Bacteriol., 183, 5268-5278.
[Lochmeyer 1992] Lochmeyer, C.; Koch, J.; Fuchs, G. Anaerobic degradation of 2-aminobenzoic acid (anthranilic acid) via benzoyl-coenzyme A (CoA) and cyclohex-1-enecarboxyl-CoA in a denitrifying bacterium (1992), J. Bacteriol., 174, 3621-3628.
[Coleman 2008] Coleman, J.P.; Hudson, L.L.; McKnight, S.L.; Farrow, J.M.; Calfee, M.W.; Lindsey, C.A.; Pesci, E.C. Pseudomonas aeruginosa PqsA is an anthranilate-coenzyme A ligase (2008), J. Bacteriol., 190, 1247-1255.
[Witzgall 2017] Witzgall, F.; Ewert, W.; Blankenfeldt, W. Structures of the N-terminal domain of PqsA in complex with anthraniloyl- and 6-fluoroanthraniloyl-AMP substrate activation in Pseudomonas quinolone signal (PQS) biosynthesis (2017), ChemBioChem, 18, 2045-2055 .
[Lee 2019] Lee, H.L.; Kim, S.Y.; Kim, E.J.; Han, D.Y.; Kim, B.G.; Ahn, J.H. Synthesis of methylated anthranilate derivatives using engineered strains of Escherichia coli (2019), J. Microbiol. Biotechnol., 29, 839-844 .